Methyl alpha-acetylphenylacetate
KEGG compound C22819
Also called: MAPA; Methyl 3-oxo-2-phenylbutanoate

Properties:
  Formula: C11H12O3
  Exact mass: 192.0786
  Mol weight: 192.21

Classification:
  Narcotics and psychotropics in Japan [br08308.html] > Stimulants by Control Act Article 2 Appended Table and Cabinet Order

Cross-references:
  CAS: 16648-44-5
  PubChem: 497620174
